eicosanoid metabolism
Signed pathway graph from BioCarta. Organism: Homo sapiens.
Genes (18): ALOX5, ALOX5AP, CYP2J2, CYSLTR1, CYSLTR2, F2, PLA2G1B, PLCB1, PTGER1, PTGER2, PTGER3, PTGER4, PTGES, PTGFR, PTGIR, PTGIS, TBXA2R, TBXAS1

ALOX5 activates or gives rise to (+) HPETEs
ALOX5AP activates or gives rise to (+) HPETEs
CYP2J2 activates or gives rise to (+) Epoxides
DAG activates or gives rise to (+) Arachidonate
Epoxide hydrolyase activates or gives rise to (+) Diols
NSAIDs inhibits (-) Prostaglandin H2
PGDS activates or gives rise to (+) Prostaglandin D2
PGH2 synthase activates or gives rise to (+) Prostaglandin H2
PLA2G1B activates or gives rise to (+) Arachidonate
PLCB1 activates or gives rise to (+) Arachidonate
PTGES activates or gives rise to (+) dinoprostone
PTGIS activates or gives rise to (+) PGI2
TBXAS1 activates or gives rise to (+) Thromboxanes
phospholipid activates or gives rise to (+) Arachidonate
Arachidonate activates or gives rise to (+) Epoxides; HPETEs; Prostaglandin H2
Prostaglandin H2 activates or gives rise to (+) Prostaglandin D2; PGI2; dinoprostone; Thromboxanes
Thromboxanes/TB R is a complex of TBXA2R, Thromboxanes
Thromboxanes/TB R promotes (+) blood coagulation (process); vasoconstriction (process)
dinoprostone activates or gives rise to (+) Prostaglandin F2
Prostaglandin E2/EP2R is a complex of PTGER2, dinoprostone
Prostaglandin E2/EP2R promotes (+) vasodilation (process); fever (process); sensory perception of pain (process)
Prostaglandin F2/FPR is a complex of PTGFR, Prostaglandin F2
Prostaglandin F2/FPR promotes (+) smooth muscle contraction (process)
Prostaglandin E2/EP3R is a complex of PTGER3, dinoprostone
Prostaglandin E2/EP3R promotes (+) vasodilation (process); fever (process); sensory perception of pain (process)
Prostaglandin E2/EP4R is a complex of PTGER4, dinoprostone
Prostaglandin E2/EP4R promotes (+) vasodilation (process); fever (process); sensory perception of pain (process)
Prostaglandin E2/EP1R is a complex of PTGER1, dinoprostone
Prostaglandin E2/EP1R promotes (+) vasodilation (process); fever (process); sensory perception of pain (process)
PGI2/IP R is a complex of PTGIR, PGI2
PGI2/IP R suppresses (-) blood coagulation (process); vasoconstriction (process)
HPETEs activates or gives rise to (+) LTA4
LTA4 activates or gives rise to (+) LTD4
LTD4 activates or gives rise to (+) LTE4
LTD4/CysLT2 is a complex of CYSLTR2, LTD4
LTD4/CysLT1 is a complex of CYSLTR1, LTD4
LTA4/CysLT1 is a complex of CYSLTR1, LTA4
LTA4/CysLT2 is a complex of CYSLTR2, LTA4
Epoxides activates or gives rise to (+) Diols